Organism: Burkholderia vietnamiensis (strain G4 / LMG 22486) (Burkholderia cepacia (strain R1808))

Member: Anhydro-N-acetylmuramic acid kinase, gene anmK (Bcep1808_0648), UniProt A4JBK7, EC 2.7.1.170
  1,6-anhydro-N-acetyl-beta-muramate + ATP + H2O = N-acetyl-D-muramate 6-phosphate + ADP + H(+) [RHEA:24952]
  Function: Catalyzes the specific phosphorylation of 1,6-anhydro-N-acetylmuramic acid (anhMurNAc) with the simultaneous cleavage of the 1,6-anhydro ring, generating MurNAc-6-P. Is required for the utilization of anhMurNAc either imported from the medium or derived from its own cell wall murein, and thus plays a role in cell wall recycling.
  Evidence for the pathway: by sequence model

Pathway: peptidoglycan recycling (cell wall biogenesis) in Burkholderia vietnamiensis (strain G4 / LMG 22486) (Burkholderia cepacia (strain R1808)).
